Candidate Homo sapiens genes, from OCR of the figure and alias matching: PAIP2, METAP2, GSPT1, EIF4G2, EIF4A1, NEFH, EIF4E, MAPK1, RPL10A, DDX3X, HSP90AA1, HMGB1, SCG2, PPFIBP1, HSPA8, KPNB1, PDIA3, RPL19, DNAJA1

Paper: PMC2640456
Pathway figure: Meta-analysis of microarray-derived data from PACAP-deficient adrenal gland in vivo and PACAP-treated chromaffin cells identifies distinct classes of PACAP-regulated genes
